Sulochrin (cpd00385) in ModelSEED biochemistry

formula C17H16O7, charge 0, mass 332.0; SMILES COC(=O)c1cc(O)cc(OC)c1C(=O)c1c(O)cc(C)cc1O; InChIKey YJRLSCDUYLRBIZ-UHFFFAOYSA-N

Synonyms: 3-hydroxy-2-[4-hydroxy-2-methoxy-6-(methoxycarbonyl)benzoyl]-5-methylphenolate

KEGG C00495; MetaCyc SULOCHRIN; ChEBI 77639

Formed in:
- S-Adenosyl-L-methionine + Demethylsulochrin <=> S-Adenosyl-homocysteine + Sulochrin (rxn47685)
Consumed in:
- O2 + 2 Sulochrin => 2 H2O + 2 (+)-Bisdechlorogeodin (rxn05765, EC 1.21.3.4)
- O2 + 2 Sulochrin => 2 H2O + 2 (-)-Bisdechlorogeodin (rxn05766, EC 1.21.3.5)
- 2 H2O2 + H+ + 2 Cl- + Sulochrin => 4 H2O + dihydrogeodin (rxn45766)
- 2 O2 + H+ + 2 Cl- + Sulochrin + 2 FADH2 => 4 H2O + 2 FAD + dihydrogeodin (rxn55655)